An enzyme

Name of this enzyme: Transferred to 4.8.1.3
EC 4.99.1.6
Class: Lyases > Other lyases > Sole sub-subclass for lyases that do not belong in the other subclasses

## Comment
- Transferred entry: indoleacetaldoxime dehydratase, now classified as EC 4.8.1.3, indoleacetaldoxime dehydratase

## History
- EC 4.99.1.6 created 1965 as EC 4.2.1.29, transferred 2004 to EC 4.99.1.6, deleted 2021
